CHTF18 (Homo sapiens): relations recorded in Comparative Toxicogenomics Database
This database curates links between chemicals and genes. Its gene-to-gene pairs are inferred by rule, often only because both genes are linked to the same chemical, so the cited papers may not show a direct effect.

CHTF18 has its state changed by AQP7 [PMID 11972053, 32406909]; AQP9 [PMID 11972053, 19341753, 32406909]; AS3MT [PMID 28537708, 32406909]; CTSL [PMID 23968587, 32406909]; GSTO1 [PMID 16930657, 32406909]; PNP [PMID 12928150, 19248796, 32406909]; SLCO1B1 [PMID 16479312, 32406909].
CHTF18 is affected by Arsenic Trioxide [PMID 28318385]; FR900359 [PMID 37730182]; N(alpha)-methyl-L-tryptophan [PMID 31054353]; Resveratrol [PMID 23557933]; Vincristine [PMID 23649840]; acrolein [PMID 32699268, 32845096]; acrylamide [PMID 32763439]; all-trans-retinoic acid [PMID 18230668, 33167477]; alpha-pinene [PMID 32699268]; arsenite(3-) [PMID 32406909]; auramine O [PMID 28722353]; benzo[a]pyrene [PMID 20713471, 32234424, 34015484]; caffeine [PMID 35688186]; calcitriol [PMID 21592394]; chlorpromazine [PMID 15924885]; cyclosporin A [PMID 20106945]; dioxygen [PMID 26516004]; ivermectin [PMID 32959892]; ozone [PMID 32699268, 32845096]; paracetamol [PMID 22230336, 33387578]; polychlorobiphenyl [PMID 21334430]; potassium dichromate [PMID 23718831]; quercetin [PMID 21632981]; sodium arsenite [PMID 29301061, 34032870, 37682722]; temozolomide [PMID 31758290].
CHTF18 is affected by testosterone [PMID 21592394]; titanium dioxide [PMID 23825117]; troglitazone [PMID 19140230]; valproic acid [PMID 29154799]; volatile organic compound [PMID 32699268].
CHTF18 is in a complex with G3BP1.